Olfr1240 (MGI:MGI:3031074)
Organism: Mus musculus
Type: Gene Ontology causal activity model

Annotated activities:
- Or4a68 acts causally upstream of or within G protein-coupled receptor signaling pathway [PMID 14611657]
- Or4a68 acts causally upstream of or within sensory perception of smell [PMID 14611657]
- Or4a68 has olfactory receptor activity [PMID 14611657]
Other statements:
- Or4a68 (located in membrane) [PMID 14611657]